2-Acylphloroglucinol
KEGG compound C21498

Properties
- Formula: C7H5O4R

Reactions
- Dimethylallyl diphosphate + 2-Acylphloroglucinol <=> Diphosphate + 2-Acyl-4-prenylphloroglucinol (R11609, EC 2.5.1.136)
- UDP-glucose + 2-Acylphloroglucinol <=> UDP + 2-Acylphloroglucinol 1-O-beta-D-glucoside (R12160, EC 2.4.1.358)

Comment
- Generic compound in reaction hierarchy

Cross-references
- PubChem: 333497481
